PIAS2: innate immunity interactions
Curated in InnateDB. Organism: Homo sapiens.

PIAS2 physically associates with RUFY1 (physical association). coimmunoprecipitation, epithelial cell, embryonic kidney cell line, PMID 21988832
PIAS2 physically associates with RUFY1 (physical association). pull down, epithelial cell, embryonic kidney cell line, PMID 21988832